MNXR198650: geranylgeranyl-diphosphate:isopentenyl-diphosphate cistransferase (adding 7 isopentenyl units)

Reaction: 7 diphosphate + tritrans,heptacis-Undecaprenyl diphosphate = 3 H(+) + (2E,6E,10E)-geranylgeranyl diphosphate + 7 isopentenyl diphosphate
Mass and charge balanced.
EC numbers: 2.5.1.89 (tritrans,polycis-undecaprenyl-diphosphate synthase [geranylgeranyl-diphosphate specific])

The same reaction in each source database:
- KEGG R09730 (geranylgeranyl-diphosphate:isopentenyl-diphosphate cistransferase (adding 7 isopentenyl units)): Geranylgeranyl diphosphate + 7 Isopentenyl diphosphate <=> 7 Diphosphate + tritrans,heptacis-Undecaprenyl diphosphate
